Interleukin-1 receptor associated kinase-4 (gene IRAK4, UniProt Q69FE3, HMDBP09478, locus 12q12); also called SubName: Interleukin-1 receptor-associated kinase 4, SubName: Interleukin-1 receptor-associated kinase 4 variant

Organism: Homo sapiens
Type: enzyme
General function: Involved in protein binding
Domains: Pkinase (PF00069)

Associated metabolites
Adenosine triphosphate; ADP

Gene Ontology
Function: cation binding; protein kinase activity; protein serine/threonine kinase activity; protein binding; magnesium ion binding; atp binding; adenyl ribonucleotide binding; adenyl nucleotide binding; purine nucleoside binding; kinase activity; transferase activity, transferring phosphorus-containing groups; transferase activity; ion binding; catalytic activity; binding; nucleoside binding; metal ion binding
Process: phosphorylation; protein amino acid phosphorylation; phosphate metabolic process; phosphorus metabolic process; signal transduction; regulation of cellular process; cellular metabolic process; regulation of biological process; biological regulation; metabolic process